Pathway figure: FoxO Tumor Suppressors and BCR-ABL-Induced Leukemia: A Matter of Evasion of Apoptosis
Paper: FoxO Tumor Suppressors and BCR-ABL-Induced Leukemia: A Matter of Evasion of Apoptosis. Zainab Jagani, et al. Biochim Biophys Acta. ;1785(1):63-84. PMC2180393, F2
Text mining of the figure suggests these Homo sapiens genes: AKT2, FOXO3, AKT1, AKT3

Caption: During survival such as in the presence of growth factors, growth factor stimulation of cognate receptors results in the activation of PI3-K, and the subsequent recruitment and activation of the Serine/Threonine kinase Akt through phosphorylation at Threonine 308 and Serine 473. Activated Akt phosphorylates FOXO3a at Threonine 32, Serine 253, and Serine 315, thereby resulting in the exclusion of FOXO3a from the nucleus and its inability to target the expression of genes that antagonize cell survival. On the contrary, in the absence of growth factors, FOXO3a is uninhibited by Akt, and is therefore not phosphorylated, and in the nucleus. See text for details.
